Acetyl-CoA biosynthesis in Escherichia coli (strain K12)

Class: Metabolic intermediate biosynthesis

Sub-pathway: acetyl-CoA from acetate
Step 1 of 2: Acetate kinase, gene ackA (b2296), UniProt P0A6A3, EC 2.7.2.1
  acetate + ATP = acetyl phosphate + ADP [RHEA:11352]
  Cofactors: Mg(2+), Mn(2+)
  Location: Cytoplasm
  Function: Catalyzes the formation of acetyl phosphate from acetate and ATP. Can also catalyze the reverse reaction. During anaerobic growth of the organism, this enzyme is also involved in the synthesis of most of the ATP formed catabolically. The main pathway for acetate production during exponential phase (PubMed:16080684).
  Evidence for the pathway: by sequence model
Step 2 of 2: Phosphate acetyltransferase, gene pta (b2297), UniProt P0A9M8, EC 2.3.1.8
  acetyl-CoA + phosphate <=> acetyl phosphate + CoA [RHEA:19521] PMID:20236319
  Regulation: Inhibited by NADH and ATP. Pyruvate and PEP act as activators of the acetyl phosphate forming reaction while inhibiting the formation of acetyl-CoA.
  Location: Cytoplasm
  Function: Involved in acetate metabolism (PubMed:16080684). Catalyzes the reversible interconversion of acetyl-CoA and acetyl phosphate (PubMed:16080684). The direction of the overall reaction changes depending on growth conditions (PubMed:16080684). On minimal medium acetyl-CoA is generated. In rich medium acetyl-CoA is converted to acetate and allowing the cell to dump the excess of acetylation potential in exchange for energy in the form of ATP (PubMed:15687190). The main pathway for acetate production during exponential phase (PubMed:16080684).
